Pathway, regulation, and inhibitors of heme metabolism
The Regulation of Heme Turnover and Carbon Monoxide Biosynthesis in Cultured Primary Rat Olfactory Receptor Neurons. Tatsuya Ingi, et al. J Neurosci. 1996 Sep 15;16(18):5621-5628. PMC6578982, Fig. 3

Pathway, regulation, and inhibitors of heme metabolism. The first enzyme of the heme biosynthetic pathway, ALAS is the rate-controlling enzyme of this pathway. Heme formation is subject to end-product regulation by negative feedback, but the exact point of metabolic control differs between hepatocytes and erythroid cells. In the liver, ALAS is regulated negatively by heme, the end product of the pathway. In contrast, in erythroid cells, ALAS is not under the same regulatory mechanism. HO is the rate-controlling enzyme of the heme degradation pathway. SA is a potent inhibitor of ALA dehydratase activity. ZnPP9 is a potent inhibitor of HO activity.
